Biological interaction networking of PSME1 and RPS12 in chronic atrophic gastritis (CAG)
Comparative proteomics analysis of chronic atrophic gastritis: changes of protein expression in chronic atrophic gastritis with out Helicobacter pylori infection. Lin Zhang, et al. Braz J Med Biol Res. 2012 Mar;45(3):273-283. PMC3854201, F4

Biological interaction networking of PSME1 and RPS12 in chronic atrophic gastritis (CAG). PSME1 and RPS12 were imported into Pathway Studio (USA) and an interaction map was generated with information from the Ensembl database, the Pfam protein families database, Prosite database, GNF GeneAtlas database, and PDB database. Each node represents either a protein or a control mechanism of the interaction. The NF-κB and PBP-RAF/MAPK signaling pathways could be major molecular interaction pathways. The compendious molecular interaction pathway, which linked PSME1, RPS12 and PBP, could impact on some cell functions such as cell proliferation and apoptosis, and the cell cycle could then promote the formation of CAG.

Automatic matches of the figure's words to Homo sapiens gene names (unchecked): MIA, CHAT, NPPC, IKBKE, BRAF, RAF1, ENG, PSME1, CCND1, HLA-B, IL1B, RPS6, TNF, F5, RPS12
